# GCN4 regulon (part 12 of 13)

Organism: Saccharomyces cerevisiae S288c
Source: YEASTRACT+
Targets: 6617 genes: 1210 with DNA binding evidence, 6584 with expression evidence, 1177 with both
Sign: positive means that the factor raises the gene's expression

EDE1, COR1, ECM13, RIB1, YBL029C-A, PIM1, PEP1, SLA1, ECM15, NTH2, COQ1, UGA2, HHT1, YBR013C, GAL7, ETR1, PDX3, ATP3, FAT1, QDR3, TCM62, GIP1, ZTA1, FMP23, YBR053C,
YRO2, MRX18, AKL1, ECM2, BAP2, HSP26, SEC18, SPT7, YBR085C-A, POL30, DPB11, SIP4, ARG3, TRL1, IML2, PRY1, ARG2, YJL070C, MPM1, BNA3, IKS1, LOG1, PEP8, TDH1, UBX6,
RTT101, MHP1, NUP192, VPS53, NFT1, YPR204W, YAR009C, YCL019W, YDR003W-A, YDR034C-D, YBL005W-B, SNR19, RDN18-2, RDN25-2, YDR034C-C, YDR098C-B, YDR098C-A, SNR17B, YDR170W-A, YDR210C-C, YDR210W-A, YDR261C-C, YDR316W-B, YDR316W-A, YDR365W-B,
LYS20, YER160C, IMP21, YER053C-A, ITS2-1, YER137C-A, YER159C-A, YFL002W-A, YGR161C-D, YFL041W-A, SNR17A, YGR027W-B, YGR038C-A, YGR038C-B, SNR190, YAR010C, YGR027W-A, YGR161C-C, RUF5-2, YHL009W-B, YHL009W-A, RDN5-6, RDN58-2, YJR027W, YJR028W,
MCO6, YJL113W, YJR026W, YJR151W-A, YLR157C-B, YLR156C-A, RDN37-2, LYS21, YLR035C-A, TAR1, YLR154C-H, YLR154C-G, YLR157C-A, RRT15, YLR227W-B, YLR227W-A, YLR256W-A, YLR410W-A, YML045W, YML039W, YML040W, YMR045C, SNR10, YNL284C-A, YNL284C-B,
YNL054W-A, SLO1, YOL103W-B, YOL164W-A, YOL103W-A, MCO10, YOR142W-B, ITS1-1, YOR192C-A, YOR343W-B, YOR343W-A, YOR376W-A, YPL257W-A, YPL257W-B, YPR158C-D, COA2, LSR1, SPO24, YPR137C-B, YPR137C-A, YPR158C-C, YPR158W-A, YBL005W-A, SNR128, 15S_RRNa,
21S_RRNa, AAP1, SNR30, SNR32, SNR36, SNR37, SNR45, SNR7-L, SNR7-S, YBR012W-B, YCL020W, YDR210C-D, YDR210W-B, YDR261C-D, YDR261W-A, YDR261W-B, YFL002W-B, YGR161W-A, YGR161W-B, YGR161W-C, YHR214C-B, YHR214C-C, YJR029W, YLR410W-B, YML045W-A,
YMR046C, YMR050C, YMR051C, YNL054W-B, YOR034C-A, YOR192C-B, YOR192C-C, YPR158W-B, YNCH0009C, RPR1, SCR1, SRG1, YBL100W-B, YLR157W-D, ICR1, PWR1, FMP49, YDL022C-A, RDN58-1, RDN5-2, RDN5-3, RDN5-4, RDN18-1, RDN25-1

RNA-seq analysis - WT vs TF Deletion (indirect evidence; PMID 39566505). Strain BY4741. Condition: RNA-seq was performed in YAPD medium. Cultures were grown to OD600 of ~0.6 and then collected immediately (untreated control). Genes positively regulated (1053):
YAL064W-B, AIM3, CYC8, LYS2, TKL2, VMA2, ADH5, DTR1, PGI1, YBR197C, MCM7, COS111, NGR1, SDS24, PYC2, PDB1, PCS60, ROT2, VHC1, HIS7, ARO4, TAE1, UBX7, YBR287W, SNF5,
MAL31, EMC1, LSB5, HIS4, BIK1, RNQ1, GBP2, ILV6, YCR006C, ADY2, PGK1, CWH43, HSP30, FEN2, PHO87, RRT12, BUD23, ARE1, ACL1, RSC6, THR4, PWP2, YIH1, SED4, ATG15,
SOL2, PAT1, YCR087C-A, FIG2, RDS1, COS7, MPH2, BRE4, SSB1, GCS1, HBT1, YDL199C, UFD2, VMA1, DLD2, PAR32, GLT1, COP1, BPL1, RGT2, CDC53, CDC48, HNT1, TRM3, YDL109C,
PMT1, PMT5, LUC7, TSR1, USO1, MCH1, SLC1, LHP1, KNH1, STP4, SIR2, NAT1, BSC1, SLM3, DBP10, GPD1, NOP1, SNQ2, RPL4B, GCV1, ARO3, KRS1, ENA2, ENA1, NRG1,
HEM13, BAP3, MAK21, YDR061W, LCB2, TPS2, RLI1, DNF2, ARX1, TMS1, ALT2, VBA4, TRM1, ARO1, SAC6, FIN1, YCF1, NUM1, ENT5, CPR1, HOM2, SEC7, HSP42, SUP35, SND1,
CCT6, NUP42, MSC2, UME6, TCP1, UPC2, LYS4, SEC26, PRP28, VHS1, AKR1, HEL2, YDR274C, SSD1, DPL1, SUR2, PRO1, ASP1, SKP1, YDR338C, YDR344C, HXT3, PAL1, ESF1, EFT2,
CIN10, RVS167, RPT3, SXM1, ADE8, TIF35, GPI19, SSN2, YDR476C, CWC21, PAC11, IZH1, ITR1, GRH1, YEL077C, HXT13, CAN1, PRB1, GLY1, IES6, UTR2, RAD23, ANP1, MCM3, SPF1,
MMS21, GLC3, GCN4, MIT1, MNN1, YND1, NUG1, AFG3, SPC25, GPA2, GCD11, GAL83, MIG3, TPA1, HOM3, HIS1, FCY2, FCY21, FCY22, CEM1, ICL1, ARG56, ALD5, UTP7, ILV1,
DOT6, NUP157, KAP123, BOI2, SLX8, RSP5, COM2, DDI1, FTR1, SPI1, UBP3, PET122, MYG1, YER158C, DNF1, YRF1-2, YFL066C, YFL065C, YFL064C, YPT1, TUB2, MIL1, HAC1, MDJ1, CDC4,
BLM10, SPB4, GCN20, DCV1, GSY1, ROG3, LSB3, CDC14, MET10, PHO4, RSC8, RET2, COS12, ZRT1, FZF1, HXK2, GUS1, ADE57, VID30, KIP3, CLG1, VAM7, NCS6, YGL204C, ARO8,
GCN1, IME4, TPN1, GTS1, TOS3, XRN1, NUP49, YGL149W, ARO2, YGL140C, FLC3, SEC27, SNT2, SCS3, NAB2, PRP43, YGL114W, LSG1, SRM1, YGL088W, DBP3, HNM1, OLE1, DST1, HEM2,
OCH1, TRP5, PGD1, STT3, KAP122, PUF4, LEU1, PMA1, MCY1, MSB2, MTL1, IMO32, GSC2, SCM4, FMP48, YGR054W, ADE6, VHT1, ART5, GCD2, PIL1, VAS1, NOP7, NUP57, ASN2,
VSB1, YGR130C, TPO2, THI4, ENP2, NSR1, TIF4631, RBG2, ERG1, ATF2, PBP1, HIP1, SNG1, ELP2, ADE3, SER2, YGR210C, ZPR1, CCH1, SMI1, PFK1, SDA1, MGA1, RIE1, TNA1,
MES1, ZUO1, BIO2, MAL11, YHL050C, YHL049C, COS8, RPL8A, GUT1, GOS1, ECM29, WSC4, RIM101, SNF6, RIM4, AIM17, OPI1, YHL017W, LAG1, ERG11, ARG4, DED81, YHR020W, RPN1, ERC1,
YHR033W, MSC7, YHK8, SMF2, RPP1, SSZ1, TRM5, ERG7, OSH3, QNS1, HXT4, AHT1, HXT1, HXT5, SFB3, TRA1, KIC1, CDC12, NDT80, ECM14, YCK1, CRP1, KEL1, NMD3, ENO2,
GND1, KOG1, PTH1, RIX1, RPN10, MNL1, BAT1, FLO5, YHR214W, IMD2, YHR218W, YIL177C, VTH1, CSS1, SUC2, RRD1, MCM10, SLN1, SSL2, CCT2, TMA108, FKH1, KGD1, HIS5, NUP159,
SEC24, YIL108W, XBP1, LYS12, THS1, RPN2, YIL067C, SYG1, MET30, CBR1, NOT3, SSM4, TIM44, RPL2B, AIM21, PAN1, SQT1, VLD1, YIR020C, DAL81, YVH1, MGA2, NRE1, YIR042C, YJL225C,
HXT9, OPT1, ACO2, PHO90, MNN5, KRE9, YAK1, URA2, SET4, CCT3, CCT8, TMA22, YJR015W, ILV3, TES1, REC107, RAV1, GEF1, PTK2, CBF1, CCT5, LIA1, NPA3, MIR1, BUD4,
URA8, ADO1, CPA2, TDA4, YJR124C, RSF2, EFM3, MNS1, NMD5, PMT4, DAN1, DAN4, JEN1, OXP1, SAC1, TRP3, UBA1, STE6, TOR2, DPH2, FAT3, LOT5, FAS1, TPO5, MCD4,
AVT3, RPT1, OAC1, SEG2, YJU2, CAB3, NUP100, MSN4, MPE1, DEF1, ASK1, SFK1, RGT1, IXR1, MAE1, TCD2, MAK11, RAM2, VPS1, PRY2, CAF4, YKR041W, SHB17, NAP1, TRK2,
DYN1, CCP1, GPT2, SRP40, FLO10, YLL067C, YLL066C, PAU18, YCT1, YLL053C, AQY2, YBT1, FPS1, VPS13, ENT4, GPI13, SSA2, HIF1, SPA2, COX19, BPT1, PSR1, DRS1, THI73, MEU1,
POM34, UBR2, AAT2, ADE16, STU2, YLR046C, FRE8, SPT8, ERG3, SHM2, FRS1, BUD20, EMP70, ALT1, SUL2, REA1, YPS1, YPS3, YLR122C, ZRT2, CKI1, PDC5, NHA1, RRN5, STM1,
YLR152C, ACS2, YLR156W, YLR159W, YLR161W, YLR162W, CBF5, YLR177W, SAM1, ATG26, MMR1, UPS1, PWP1, NOP56, ENT2, HRD3, FRE1, MSC3, ECM22, BNA5, TOP3, THI7, MAP1, ERF2, YEF3,
YLR255C, HAP1, YLR278C, STT4, NKP2, PEX30, CHS5, JIP3, MID2, NUP2, FKS1, KAP95, ORM2, NIT3, RSC2, ADE13, ELO3, STP3, IKI3, SWC7, STE23, ATP10, AFG2, DUS3, SFP1,
UTP21, INA1, PUN1, URA4, CRN1, SEN1, ECM30, FPR4, HMG2, YLR464W, YRF1-4, YML133C, RSC9, ERG13, PGA3, TUB3, NDI1, ATR1, CAC2, HMG1, OGG1, NTE1, SML1, IMD4, SUR7,
NDC1, USA1, PSP2, PPZ1, TRM9, UBX2, SPT5, PLB2, PLB1, CLU1, SEC59, CCS1, ARG80, MCM1, NUP116, ERB1, STV1, ARG7, NAT4, YTA12, NPL6, YPK2, YKU80, ILV2, ASC1,
ADE17, RPL15B, ECM16, RRB1, GID8, GAT2, MMT1, HSC82, GCV2, SPG5, PFK2, HFA1, ERG12, SCJ1, GUA1, RRP5, ZRC1, ADG3, FAA4, RKR1, RSN1, DSK2, CAT8, ATM1, ADH2,
FKS3, GAS1, PSE1, YMR317W, EMW1, YPT11, RFC3, SEC21, ALP1, CRS1, VPS75, CWC25, SLA2, NAR1, KEX2, ADE12, RAP1, SSB2, WHI3, TDA7, RIA1, CBK1, ALF1, MPF1, KRE33,
ESBP6, DCP2, DBP2, PHO23, TOP2, TCB2, MKT1, TPM1, YNL033W, FAP1, HDA1, PUB1, ATO2, LRO1, YNR014W, SMM1, ACC1, ARE2, ABZ1, ARC35, TRM112, LYS9, POP2, ESF2, HOL1,
FRE4, DSE4, PDR18, MAN2, COS10, PAU6, BDS1, ENB1, HXT11, HPF1, PPM2, BSC6, MDH2, HRP1, SMF1, SHR5, WSC3, NDJ1, ITR2, IZH4, WRS1, IRA2, RIB2, PRS5, MAM3,
GPD2, ARG1, GAL11, DIS3, TAT2, PLB3, IZH2, ALG6, TSR3, TIR4, TIR2, AUS1, HMS1, AKR2, RAT1, NOB1, RPL3, NRT1, TGL5, WHI5, YVC1, TMA46, LEU9, AZF1, RPO31,
ADE2, EFT1, RUP1, RPB2, MTR10, GLN4, ALE1, SER1, HIS3, DED1, RFC1, ODC2, WTM2, HES1, TUM1, HRK1, VPH1, FSF1, YTM1, TPO4, YPK9, RRS1, RAX1, YOR302W, CPA1,
FAA1, MYO2, PDR10, MIP1, ALA1, RPA190, PUT4, CIR2, PRE10, NUD1, GDH1, ATF1, AMF1, FRE5, YOR389W, YRF1-7, MDL2, DIP5, KEL3, ATG41, YPL245W, FAS2, NEW1, FLC1, BMS1,
TYW1, NAB3, CTI6, CDC60, KES1, ODC1, NAN1, SSE1, ELP3, SEC16, MOT1, TIM50, PDR12, DIG1, NOP4, PMA2, PHO85, ERG10, SKS1, MET12, SWI1, CIP1, RRP12, YPR003C, RPA135,
CMR3, TIF6, YME1, ARP7, GLN1, VMA13, IRC16, TIP41, TIF5, PUF2, YMC1, TKL1, SRP54, RRG8, ASN1, URN1, NCA2, TPO3, TDA6, SGV1, TIF3, BET2, SEC23, SMX3, YPR202W,
YPR203W, AI1, AI2, AI3, AI4, AI5_ALPHA, HRA1, SNR83, SNR86, ATP6, COB, COX2, COX3, BDH2, CNE1, FLC2, FUN12, DRS2, PMT2, FUN26, CCR4, ATS1, PSK1, CYS3, SSA1,
ADE1, FLO1, YAR066W, YAR068W, YBL112C, YBL111C, SRO77, BNA4, BRN1, ALG3, NUP170, ILS1, SHP1, EDE1, COR1, FUI1, URA7, RIB1, HEK2, MCM2, PIM1, PEP1, FMT1, SCT1, SLA1,
UTP20, FLR1, KAP104, GAL10, FUR4, CHS3, RPL4A, EDS1, CSG2, QDR3, REB1, YRO2, NRG2, BAP2, TAT1, PFF1, RPG1, MIS1, KHA1, TOK1, ARG3, SCP160, PRY3, NET1, MTR4,
NSP1, NUP192, YPR204W, SNR19, RDN18-2, RDN25-2, YDR098C-A, SNR17B, YDR170W-A, YDR210C-C, YDR210W-A, YDR261C-C, YDR316W-A, YDR365W-A, YEL076C, IMP21, YEL076C-A, YER053C-A, ITS2-1, SNR17A, YGR038C-A, SNR190, YAR010C, YGR027W-A, YGR109W-B,
YGR161C-C, RDN5-6, RDN58-2, YJR028W, LSO1, YJR026W, YLR157C-B, YLR157C-C, YLR156C-A, RDN37-2, LYS21, TAR1, YLR154C-H, YLR154C-G, YLR157C-A, RRT15, YLR227W-A, YLR256W-A, SNR189, NME1, YML040W, SNR10, YNL284C-A, YNL054W-A, YNR075C-A,
YOL103W-A, ITS1-1, YOR192C-A, YOR343W-A, YOR376W-A, YPL257W-A, LSR1, YPR137C-A, YPR158C-C, YPR158W-A, YBL005W-A, SNR128, 15S_RRNa, 21S_RRNa, SNR30, SNR32, SNR34, SNR35, SNR37, SNR4, SNR45, SNR63, SNR64, SNR7-L, SNR7-S,
SNR8, SUF2, YDR261W-A, YGR161W-A, YLR159C-A, YML045W-A, YMR046C, YMR051C, YNCN0008C, YNCG0022W, YNCD0031C, NAG1, RPR1, SCR1, YLR157W-D, SNR85, ICR1, PWR1, RDN5-1, MIN7, DPM2, RDN58-1, RDN5-2, RDN5-3, RDN5-4,
RDN5-5, RDN18-1, RDN25-1

RNA-seq analysis - WT vs TF Deletion (indirect evidence; PMID 39566505). Strain BY4741. Condition: RNA-seq was performed in YAPD medium. Cultures were grown to OD600 of ~0.6 and then collected immediately (untreated control). Genes negatively regulated (894):
NHP6B, YBR090C, PHO5, YBR096W, MMS4, VID24, CMD1, ALG1, CBP6, MRPL36, OPY1, SHE3, YBR137W, SUP45, MRPS9, ARA1, RPB5, ICS2, AMN1, EXO5, SSE2, PCH2, RPL21A, DUR12, ERV15,
ATG12, OM14, PRP5, ERT1, GPX2, POP4, YBR259W, EFM2, PHO89, FYV5, PEX34, KAR4, PBN1, SRO9, GRX1, RRP7, FUS1, KCC4, RER1, YCP4, CIT2, RVS161, ADP1, RIM1, YCR043C,
HCM1, CPR4, IMG2, AHC2, CDC50, OCA4, HMRA2, HMRA1, LRG1, AIM6, YPD1, OST4, DTD1, GDH2, YDL211C, ARF1, RPL41A, CLB3, RPN5, CRD1, ARF2, RPL35B, RDI1, RPL41B, SRF1,
STF1, YDL129W, PCL2, YDL124W, CYK3, NSE4, NUR1, RPS16B, RXT3, BRE1, CBS1, UBC9, MRP10, MRX9, ERP3, PTC1, ATP16, MCD1, MAF1, SOK1, PSF1, DAD1, FAL1, RSM10, RPC11,
AIM7, OCA6, PAA1, PPH3, PET100, TFB5, STN1, RRP8, SSS1, MRX14, MRPL1, TMA64, APC4, MTQ2, RSM24, NVJ3, ATC1, REF2, CAB5, CBS2, RKM2, RAV2, HTA1, SIR4, PRP42,
FMN1, YDR249C, CHL4, YDR262W, PHM6, NSE3, BFR2, SRB7, GIC2, IPK1, DAD4, TIM11, GPI8, MRX8, FCF1, SPC110, SEM1, CDC40, MOR1, DXO1, CTS2, FRQ1, ATP17, LSM6, SDH6,
NKP1, MUS81, IAT4, URH1, RPL12B, DYN2, BNA7, ECM11, RPS17B, RPS18A, MFA1, SPP41, PKH3, RPL27B, PRP3, VPS52, VPS72, RSM28, VPS3, PLM2, SPG3, SDH7, EMI1, GRX2, SLF1,
URC2, AGE1, HLR1, HSP31, RMD6, DLD3, YEL068C, HYP2, MTC7, YEL023C, TIM9, YEA6, PAC2, PRE1, PHM8, MXR1, SPO73, ISD11, JHD1, RPL34A, HMF1, GPP2, VTC1, YOS1, SBH1,
SWI4, DSE1, RPS26B, GDI1, MAG1, PAB1, RAD24, ISC10, YER186C, RPL22B, GAT1, SMX2, HSP12, VTC2, LOC1, SAD1, YFR006W, YFH7, MIC19, AIP5, RPL29, IRC6, CNN1, KGD4, HXK1,
BRR6, SEC15, EMC4, SDT1, COX13, COX4, HUR1, YGL159W, ARI1, RPL9A, SOH1, YGK1, SCY1, MPC1, KXD1, AFT1, RPB9, MNP1, RAD6, GEP7, ERV14, TYW3, ALG13, HOP2, RPL24A,
COG7, ERP6, EFM5, UGA1, VMA7, THG1, YGR025W, YGR026W, RPS25A, POP6, TIM21, RPL26B, YGR035C, NQM1, RME1, LST7, MRPL25, YGR079W, RPL11B, ESP1, VMA21, CLB6, YGR111W, RPS23A, UTP8,
PHB1, PRE9, ECL1, RPL24B, CCM1, RSR1, CHO2, PEX35, TRX2, TOS2, PET54, NAS6, PHO81, YHB1, MIC26, LSC2, MTM1, FOL2, EFG1, SCW4, YOR1, VMR1, YHL012W, ETP1, MRP4,
QCR10, TIM10, SOD2, DIA4, VPS29, PUT2, DOG2, COX6, CIC1, CUP1-2, PCL5, NOP10, PPE1, LAM4, IPI1, BIG1, ERP5, YHR130C, IGO2, SPL2, YHR138C, YHR140W, RPC10, MRPL6, THP2,
UTP9, CRG1, PHO12, YIL163C, COA1, REV7, RPL16A, MET18, PRM5, COX5B, FYV10, UTP25, SEC28, PCI8, MAM33, SEC6, ARC15, YIL055C, RPL34B, ULP2, EMC5, DOT5, EST3, URM1, BET1,
SGN1, MPH1, STS1, HYR1, GTT1, CBP1, NCE101, RCY1, ATP12, RPL17B, RFA3, CPS1, QCR8, TPK1, FMP33, RPA34, GLG2, LSM1, PHO86, MRPL49, VTC4, COX16, PRE3, MRX12, SUI2,
KCH1, HIT1, YJR056C, CDC8, APS2, MOG1, EAF6, STE18, BIR1, JJJ3, YUH1, RSM26, ILM1, IBA57, TIM8, IPA1, YJR142W, BAT2, YJR149W, ACP1, HYM1, SPE1, RPL17A, MRPL38, MRP49,
KDX1, ELF1, SRP102, MRP8, MRPL31, CMC1, RRN3, SSH4, SRP21, ABF1, CWP1, CYT2, SMY1, STB6, YKL069W, YNK1, YET1, YKL063C, MDM35, ELM1, YKL033W-A, TFA1, GPX1, URA6, SWD2,
ARC19, PRP40, CCE1, MRT4, CAP1, SFT1, BYE1, MRP17, DID4, MET14, ECM9, MRPL13, RSC4, FOX2, RQT4, RHO4, RPS21A, KTR2, OAF3, BET3, AIM29, ECM4, MSA2, VPS501, DAD2,
MRPL20, SRL3, PTR2, RPL40B, PCK1, BAS1, COF1, LDB18, IRC19, EMC6, PUF3, SPO75, ORC3, SFI1, YLR001C, CMS1, NSE1, PAM18, YLR036C, COX12, TRX1, MLO50, NRS1, SND2, SPC3,
PET309, RFU1, HRT3, CDC45, REX3, YLR108C, AHP1, CLF1, TML25, TIS11, SLS1, SMD3, SEC10, TFS1, RPL37A, MSS51, QRI5, HMX1, IFH1, UCC1, BUR2, ADY4, CQD2, TMA7, RPS28B,
NEJ1, DCS1, CMG1, PIG1, YLR287C, COQ11, GCD7, SEC72, GSP1, ECM38, IMH1, RPL38, RPS25B, VPS38, GRX8, RPS22B, SEI1, RPL31B, BLS1, VIP1, BER1, RPN13, ATG17, CAR2, MRPL4,
RPS1A, VMA6, RPL6B, SST2, YML131W, COX14, MSC1, PHO84, GTR1, VPS9, GIM5, CFF1, CPR3, RPL6A, ITT1, SPC2, YML053C, RRN11, RPS18B, RPS17A, RAD33, MRPL39, YAP1, GLO1, YPT7,
AIM34, ANY1, IMP2, SEN15, SAM37, AEP1, KAR5, SOV1, TVP18, ABF2, IRC21, RCO1, VPS20, YMR090W, YMR099C, DPI35, YMR141C, RPS16A, AIM36, MRPS8, DDR48, FPY1, RTP1, MRPS17, RPL36A,
ICY1, UBP8, MRPL44, RPS10B, RNH1, RPL20A, HOR7, MLO1, YMR253C, COX7, TIF11, PRP24, RRN9, YKU70, MRPL33, ABZ2, YMR315W, ADH6, PHA2, MRPS18, IST1, PDR17, ORC5, ATX1, DSL1,
MRPL17, RAD50, MPA43, SUI1, LAP3, YTP1, YNL234W, PDR16, JJJ1, CNM67, SSU72, RRG9, RTT106, PSY2, NNR1, KAR1, MRPL19, RHO5, YGP1, ASI2, CUZ1, INN1, LSM7, NAM9, EAF7,
YNL134C, TOM22, NRK1, MRP35, NCS2, NST1, RHO2, END3, SWS2, MLF3, RPL9B, MTQ1, YNL058C, OCA2, ALG11, COG6, YNL040W, GPI15, NCE103, HHT2, PBI2, PYP1, MRP7, RLP7, DOM34,
CIT1, NRM1, HUB1, CSS3, FRE7, GRE2, NOP8, RPL25, MSN1, TPT1, ATG34, ATG19, ATP19, SDH5, INP54, DDR2, GSH2, NGL1, RPS15, SMC5, SIL1, TOS7, RCL1, CSI2, PHO80,
DNL4, YOR015W, HSP10, CKB2, SKI7, BUD21, RPS7A, IDH2, THI80, ELG1, MDM32, MRPL23, ATG40, ISN1, PET123, DDP1, GET4, DCS2, GSP2, BFR1, PTP2, RPB10, AIM41, MCT1, MGE1,
SSP2, DGA1, APC5, CLP1, NAT5, HNT3, RPN8, RBL2, PLP2, YOR283W, HUA2, RDL1, RDL2, RPS10A, TIM18, MCH5, RPL20B, GNT1, SNC2, YOR338W, TFB6, MSC6, GDS1, VTS1, PDE2,
SCP1, RPS12, ALD4, YOR385W, ATP15, KAR9, PLC1, APM1, YAH1, CIN2, SUI3, ALG5, CBP3, HRR25, AFT2, YIG1, RTC6, CBC2, MRX4, PET20, RRD2, NOP53, POC4, MRP51, PEX25,
MSD1, EEB1, YPL088W, RPS9A, YPL080C, BTS1, YPL068C, RGL1, ALD6, GRX5, OAZ1, ARL3, SGF11, YFS1, ULP1, VTC3, IRC15, MRPS16, TAF3, RET3, CHL1, ULA1, SNF8, ICL2, RLF2,
ATP20, NTO1, ATG11, ISA2, HOS1, SPE3, MED1, YPR071W, NOT5, LTP1, SNT309, RPL11A, COG4, YTH1, DBF20, CLB5, NAT3, RPS23B, TOM5, KAR3, GPH1, RHO1, MRP2, YPR172W, PZF1,
RPO26, MLC2, ARR1, SNR87, OLI1, AIM2, BOL3, BOL1, SNC1, FUN14, ERP2, SEN34, UIP3, PRM9, PHO11, MIX23, RTG3, MRP21, UBP13, PRX1, SKT5, YEL1, CMC2, TOD6, SAS3,
SEC17, ERD2, YBL036C, YBL028C, LSM2, POP8, PDR3, HTA2, ECM15, RER2, ETR1, FIG1, ZTA1, FMP23, RPS11B, RFS1, YBR053C, TSC3, ALG14, RDH54, TEC1, RFC5, POL30, APQ13, SMC3,
JEM1, BNA3, CHM7, AIM22, KAR2, BET4, YAR009C, YCL012C, EGO2, YDR034C-D, YER160C, YER138C, RUF5-2, YGR240C-A, YHR007C-A, YHR050W-A, DPI8, YKL068W-A, YLR264C-A, YLR285C-A, YLR342W-A, YML100W-A, YMR030W-A, AMK1, MCO10,
YOR142W-B, YOR293C-A, YPL257W-B, YPL119C-A, SPO24, YAL037C-A, SNR3, SNR43, SNR68, YDR261W-B, YNCK0017W, YNCO0021C, MIN6, ADF1, YDR524W-C, RUF20, RUF21, YGL194C-A, YHR054C-B

RNA-seq analysis - WT vs TF Deletion (indirect evidence; PMID 39566505). Strain BY4741. Condition: RNA-seq was performed in YAPD medium. Cultures were grown to OD600 of ~0.6 and then treated with 0.1% MMS (methyl methanesulfonate) for 60 min before collection. Genes negatively regulated (1713):
TIM12, PHO3, PHO5, MMS4, FES1, SND3, IML3, TEF2, GRS1, SHE3, AGP2, BMT2, MAK5, SUP45, RPB5, CNS1, SLI15, ICS2, TOS1, YSY6, SEC66, SMY2, SWD3, RPS6B, GDT1,
RPS9B, RPL21A, AIM4, TAF5, KTR3, MET8, HPC2, YBR220C, PRP5, AAG1, YBR242W, ALG7, GPX2, ISW1, RRT2, ENP1, POP4, SHG1, TAE1, TSC10, REI1, SLM6, MRPL37, EFM2, PAF1,
MRPL27, SSH1, YBR287W, YBR292C, VBA2, PHO89, CHA1, KRR1, FYV5, MIC10, PEX34, SPB1, MGR1, PDI1, GID7, ATG22, SRO9, GFD2, RRP7, FUS1, NFS1, DCC1, LDB16, YCL002C, CIT2,
SRD1, PMP1, FEN2, SYP1, RPS14A, ELO2, PHO87, MATALPHA2, YCR043C, PER1, RRT12, IMG1, BUD23, RSC6, PWP2, YIH1, TAH1, BUD31, HCM1, RAD18, RSA4, SSK22, SOL2, ERS1, TUP1,
CSM1, YCR087C-A, YCR090C, MSH3, CDC50, YCR102C, ADH7, SOR2, AAD4, SSB1, GCS1, WHI4, CDC13, YDL218W, NOP6, SHR3, CWC2, NHP2, GLE1, HEM3, TRM8, SEC31, RPL35A, YDL186W, RPL41A,
NRP1, FAP7, CDC9, SAS10, RPC53, NOP14, CCT4, SCM3, RPL35B, RPL41B, RPP1B, PCL2, HNT1, UBP1, EXP1, TRM3, RRP42, NSE4, BUG1, PMT1, YDL085C-A, RPS16B, RPL13A, RPP1A, RPL31A,
UBC9, SYO1, RPS29B, TSR1, PSA1, SLC1, LHP1, NPC2, SIR2, NAT1, PRM7, BSC1, PUS9, DBP10, PRP9, TSC13, NOP1, YDL012C, NHP10, RPL4B, KCS1, DAS2, FAL1, SES1, RPS11A,
NSI1, RPC11, HEM12, VMS1, MAK21, RPS13, DOS2, IPT1, PPH3, SED1, SHU2, RRP8, RRP1, RLI1, GRX3, TVP15, ARX1, PDS1, VBA4, TRM1, DPB4, MRX16, RUB1, MKC7, SWI5,
GIR2, RPA14, YDR157W, ACL4, TRM82, SUP35, HMO1, UBC1, ATC1, SLY1, RVB1, REF2, CBS2, UME6, GCD6, ADR1, CRF1, PCF11, RTN1, YDR249C, MET32, CTA1, YAP6, SWM1, EXG2,
PMP3, BFR2, PRO1, GPI11, GIC2, SUM1, SSF2, HIM1, MCM21, YFT2, SWA2, DAD4, ASP1, UTP4, MRPS28, FCF1, YPS7, YPQ2, TRR1, EAF1, BCP1, SEM1, CDC40, ESF1, KEI1,
SDH6, RPP2B, NKP1, ATO3, EFT2, SHE9, SXM1, NCB2, UTP5, URH1, RPB7, MRP20, STE14, DFM1, RRP17, ERD1, RPL12B, TIF35, NPL3, DOT1, APT2, RPS17B, ADA2, UTP6, RPS18A,
YHP1, GUK1, NHX1, HEH2, PFA5, TFB3, MFA1, SPP41, RMT2, RPL27B, TRS31, YDR476C, SLD5, IZH1, PUF6, RPL37B, PLM2, GIN4, GNP1, YDR514C, EUG1, FPR2, SPS2, RBA50, YEL075C,
SIT1, PCM1, SDD1, POL5, RPL12A, GTA1, GDA1, UTR2, RAD23, ANP1, HYP2, MTC7, MCM3, SPF1, VMA3, SNU13, PMP2, GTT3, YEL008W, NOP16, FMP52, NUG1, TMA20, NTF2, TIR1,
ISC1, SBH2, GCD11, CHO1, MIG3, SMB1, FIR1, ARB1, SAH1, RPL34A, FCY21, VHR2, VTC1, RPS24A, YOS1, UTP7, GET2, SBH1, DOT6, AIM11, RAD51, UBP9, RPS8B, GLE2, KAP123,
LSM4, TMN3, BOI2, SPR6, RPL23B, SHO1, SCS2, GLO3, NSA2, LCP5, RPS26B, YER138W-A, FTR1, OXA1, MYG1, BUR6, SPT2, PAB1, CCA1, RAD3, DMC1, FAU1, PUG1, YFL068W, DDI3,
AGP3, SEC53, ACT1, MOB2, RPL22B, HAC1, STE2, EPL1, BUD27, FRS2, GNA1, SPB4, DEG1, LOC1, SAD1, YFR006W, MIC19, AIP5, YFR018C, ECO1, RPL2A, RPL29, RSC8, IRC5, ERJ5,
KEG1, IRC6, DUG1, RET2, ZRT1, ZIP2, RAI1, OST5, VRG4, EDC1, BOL2, NCS6, MCM6, EMP24, YIP4, YGL193C, IME4, RPS26A, MPT5, ROK1, SPO74, SUA5, HUR1, YRB30, SUT1,
RPL9A, GPI10, RPL1B, SOH1, SCS3, RPS2, PRP43, NSA1, MLC1, ARC1, RPL28, SEH1, LSG1, NUP145, LIF1, SCY1, DBP3, HNM1, RPL7A, RPB9, PUS2, DUO1, SDS23, TYW3, HEM2,
AGA2, RPL24A, RPL30, CGR1, SCW11, GET1, ERG4, MPO1, MSB2, VMA7, RPS25A, POP6, IMO32, RPL26B, CAX4, ORM1, KSS1, YGR054W, RSC1, ERG25, SPT4, ART5, UPF3, PEX8, PAC10,
YGR079W, SLX9, TOM20, GCD2, RPL11B, NNF2, UTP22, PRP31, TPC1, PCP1, NOP7, VOA1, RPS23A, PPT1, UTP8, SYF2, ENP2, RPL24B, GPC1, RSR1, CYS4, PTI1, CHO2, MTR3, NSR1,
TIF4631, MRPS35, YIP1, RBG2, ATF2, CRH1, TDH3, SKI6, PMT6, ELP2, YGR210C, ZPR1, SLI1, RTA1, RPS0A, RSM27, GPI1, DIE2, PHO81, SDA1, NOP19, TNA1, MES1, EFG1, RTT102,
SCW4, PXR1, BGL2, UPA1, ERV29, ZUO1, ARN1, EFM1, RPL8A, YHL026C, RIM4, SPO11, YHL017W, RPS20, YLF2, OTU2, YHL012W, PRS3, ETP1, STE20, MRP4, RPL14B, TCD1, TIM10, SOD2,
RPL27A, DIA4, ARD1, SPO13, RPS27B, VMA16, RRM3, BRL1, VMA10, BCD1, SRB2, NCP1, YHK8, FSH1, SMF2, CIC1, MED6, FYV4, VMA22, GIC1, RPP1, SSZ1, RRP3, SSF1, DYS1,
RRP4, TRM5, NOP10, STE12, IPI1, NAM8, RPF1, GAR1, GEP4, GGA2, DMA1, COX23, TOM71, ORC6, SET1, EPT1, NDT80, YHS7, FUR1, ARP1, NSG1, SPL2, RPL42B, CHS7, DSE2,
RPC10, DCD1, IMP3, SKG6, MTC6, SPO12, LIN1, THP2, DBP8, NMD3, ENO2, CTR2, ROF1, OYE2, SVP26, RGD3, IKI1, GPI16, EGD2, UTP9, RIX1, RPS4B, MNL1, SCH9, PHO12,
IMD2, POT1, BNR1, RPL40A, NDC80, AXL2, FLX1, RPL16A, CSM2, RRT14, STH1, SIM1, POG1, QDR2, PRM5, SHQ1, DPH1, FMC1, BMT5, UTP25, ICE2, AIR1, SPO22, RPS24B, RNR3,
EFM4, YIL055C, RPL34B, MMF1, DFG10, CBR1, APQ12, NOT3, PRM2, YKE4, TIM44, RPB3, FAF1, RPL2B, SNL1, BAR1, PDR11, FAA3, URM1, DJP1, DSN1, SQT1, MRS1, SEC11, YVH1,
DAL1, DAL4, OPT1, NCE101, PRP21, PHO90, YJL193W, RPS14B, RPS22A, RPL39, SWE1, MNN5, PFD1, RPL17B, SWI3, TOH1, SET2, CIS3, FAR1, RPA34, SFH5, TIM17, RPB4, YUR1, TIF2,
RPS21B, LCB3, MRS3, GCD14, LSM1, ALB1, RPE1, YJL118W, PHO86, NCA3, ASF1, CCT7, GZF3, UTP10, SET4, GSH1, SAP185, PHS1, RRN7, VTC4, RPC17, NOP9, OST1, AVT1, MPP10,
MRX12, SUI2, SPC1, TMA22, YJR015W, ESS1, MDE1, URB2, POL32, VPS55, SSC1, TAH11, ANB1, KCH1, HIT1, YJR056C, RPA12, YAE1, RFC2, LIA1, NPA3, HOC1, CDC11, MIR1, ACF4,
FIP1, RPL43B, JJJ3, RSM26, ADO1, LIH1, RSM7, TDA4, STE24, ILM1, RPS5, YJR124C, EFM3, NMD5, HOM6, PMT4, RPS4A, YJR146W, HMS2, BAT2, YJR149W, SOR1, URA1, LOS1, EAP1,
MNN4, PTK1, ACP1, DPH2, CNB1, FAT3, MTR2, SPE1, PRS1, RPL17A, ZRT3, TPO5, EBP2, TPK3, MCD4, KDX1, ELF1, RCN1, RPS27A, SRP102, LTV1, CTK1, MRPL31, RRN3, SRP21,
RAD27, ABF1, KTI12, GFA1, YKL102C, HSL1, YPF1, UTP11, CWP2, CWP1, MBR1, SRX1, HOT13, RRP14, TEF4, DHR2, MUD2, OSI1, NUP100, YKL063C, TOA2, TMA19, PHD1, VPS24, AIM26,
TCD2, URA6, MAK11, SWD2, URB1, MRT4, LAC1, RPL14A, AUR1, PAP1, FOX2, TOF2, PRY2, YKR015C, RQT4, DBP7, GCN3, GMH1, UTH1, SHB17, UIP5, YKR045C, TRM2, RPS21A, TIF1,
UTP30, KTR2, PAM17, SIS2, ECM4, VPS501, TRZ1, RPF2, NUP133, DAD2, MRPL20, TVP38, PXL1, SRP40, PTR2, RPL40B, PCK1, MHT1, MMP1, JLP1, LDB18, RPL8B, FPS1, PRP19, GRC3,
RIX7, GPI13, POM33, COX19, EMC6, PUF3, YEH1, SOF1, PSR1, COX17, DRS1, NOC3, CMS1, PAM18, RLP24, PPR1, BRE2, MEU1, POM34, SDO1, SED5, RPL15A, YLR030W, YLR031W, AFB1,
PDC1, YLR046C, RPS0B, FCF2, MNL2, REX2, FRS1, RPL22A, BMT6, PER33, SND2, FYV7, RFU1, BUD20, RPL10, BOS1, EMP70, IOC2, ICT1, CDC45, REA1, AHP1, CCW12, MSL5, SRN2,
YPS1, YPS3, APC2, DIP2, ZRT2, TIS11, RRN5, RMP1, SPE4, SMD3, STM1, ASP3-1, ASP3-2, ASP3-3, SHH4, RPS31, DPH5, CBF5, RFX1, YLR179C, SAM1, RPL37A, EMG1, SKG3, HCR1,
NCW2, PWP1, NOP56, PBA1, YKE2, MSS51, FRE1, RSA3, UTP13, IFH1, FAR10, GPN3, MAP1, YEF3, TMA7, RPS28B, MCM5, DBP9, YSH1, YLR278C, CTS1, YLR287C, RPS30A, GCD7, CDC3,
NKP2, TAD3, SFH1, RPL38, JIP3, RPS25B, SGD1, RPP0, RPL26A, KAP95, ORM2, YLR363W-A, GRX8, RPS22B, ELO3, SEC61, RPS29A, CCW14, AFG2, BDF1, DUS3, DUS4, RPL31B, UTP21, VIP1,
BER1, INA1, PUN1, YLR419W, IMD3, TSR2, CAR2, LSM3, MRPL4, SEC39, RPS1A, RPL6B, FPR4, GAB1, YLR460C, YLR462W, YRF1-5, PGA3, VAN1, TAF8, DAT1, CTK3, YML108W, URA5, CAC2,
CUE4, YML096W, GIM5, UTP14, ALO1, TUB1, YML083C, YML082W, DUS1, CPR3, FPR3, RPL6A, COG8, ORC1, RPS1B, MFT1, OGG1, NTE1, SML1, IMD4, SPC2, CYB2, GSF2, RRN11, SRC1,
TSA1, RPS18B, YML6, RPS17A, NSE5, APT1, OST6, YML018C, TAF11, TRM9, ERG6, CDC5, PLB2, HXT2, SEC59, BUD22, ARP9, ERB1, BUB2, FET3, CTF18, SEC14, VBA1, UTP15, MYO5,
ASC1, NCW1, PKR1, STO1, ECM16, RRB1, REC114, RPL13B, RPS16A, FDO1, TIF34, SWP1, NUP53, HLJ1, PAH1, MME1, RGM1, HSC82, MRPS17, GYL1, MRPL24, RPL36A, TOM40, DML1, CEF1,
SCJ1, GAS3, GUA1, FMP42, FSH2, TAF7, RRP5, RPS10B, RNT1, YHM2, RPL20A, ZRC1, FAA4, TRM732, TIF11, SAP30, RSN1, TMA23, SCS7, ZDS1, RCE1, DSK2, FCP1, HAS1, GOT1,
LCB1, ADE4, ATM1, SCW10, GAS1, PSE1, NIP1, UPA2, ELP6, ADH6, DDI2, SNO2, KRE1, VNX1, ABH1, HXT14, EMW1, KRI1, MCK1, RPS19B, RPL18B, TOS6, TRF5, PUS4, PCL1,
CAF40, MRPL10, WSC2, POP3, HCH1, ERG24, PRM1, MET2, BOR1, ALP1, YIF1, LTO1, FOL1, GIS2, MRPL17, NRD1, RPA49, CRS1, VPS75, CWC25, SUI1, ZWF1, YTP1, CSL4, PDR16,
ELA1, JJJ1, ALG9, IES2, RRG9, MER1, SSB2, RIO2, SLZ1, YNL190W, KAR1, UBP10, MRPL19, YNL184C, IPI3, RHO5, RPS3, NOP13, PSD1, BNI5, IBD2, RIA1, YNL162W-A, RPL42A, RPC31,
PGA2, LSM7, MFA2, AAH1, EAF7, FYV6, KRE33, CPT1, NMA111, TOM70, NCS2, RPC19, DBP2, NOP15, INP52, RPS7B, EOS1, NIS1, IMP4, MLF3, RNH201, RPL16B, RPL9B, SUN4, YDJ1,
MTQ1, GCD10, NOP2, ARP5, YNL058C, SNI445, YNL046W, LAP2, YIP3, GPI15, EFM6, RCM1, PUB1, PYP1, IDP3, RLP7, CIT1, RPC34, SWM2, VPS27, LRO1, CSE2, URK1, PHO91, SMM1,
TIM23, ARE2, YNR021W, MRPL50, MPP6, SEC12, ZNG1, ALG12, MRPS12, DBP6, MRX15, COQ2, MVD1, AGA1, TRM112, NOG2, ESF2, YNR061C, PUL4, YNR064C, COS10, FRE7, NOP8, RRP40, CDC33,
BSC6, RPL25, TRM13, TRM11, RPS19A, RPL18A, PAP2, YOL107W, RFC4, TRM10, YPQ1, YOL085C, BRX1, MDM20, PRS5, YOL057W, SPE2, NOP12, RPS15, RPP2A, GAS5, YOL029C, YAP7, TSR4, TAT2,
TOS7, YOL014W, RCL1, CSI2, TOP1, PFA4, IZH2, RRP6, ALG6, UTP23, DNL4, TSR3, TIR4, TIR2, YOR012W, ERP4, PET127, SFM1, CIN5, HMS1, HIR2, TOM6, DBP5, RAT1, ETT1,
NOB1, ASE1, CKA2, RPL3, ALG8, VPS5, BUD21, ATX2, TGL5, OST3, TMA46, ARF3, RKI1, RPS7A, NUP1, KTR1, CRC1, RAS1, OST2, RIO1, LEO1, EFT1, THI80, PNO1, SMP3,
PDR5, PET123, SME1, RPS28A, GLN4, LAS17, RPS30B, MSB1, SPR1, SLK19, MCA1, BFR1, DED1, GEP3, NOC2, RET1, RPB10, STE4, RUD3, RPB8, MKK1, MGE1, RPL33B, DFR1, ABP140,
PUS7, SRL1, CLP1, TMA16, NAT5, SEC63, CDC31, GCD1, DSE3, FSF1, YTM1, CAF20, PLP2, RDL2, RRP36, RPS10A, RRS1, UAF30, TIM18, MUM3, RAX1, MCH5, NOP58, DGK1, RPL20B,
PMT3, VMA4, RPA43, RPA190, YOR342C, REV1, GDS1, VTS1, PRT1, RAD17, RPS12, NDD1, NUD1, FIT2, FIT3, YOR385W, FEX1, FEX2, DIM1, KEL3, CLN2, VIK1, RPL36B, RBD2, YPL245W,
HUT1, SRP68, YAR1, SUI3, RVB2, VMA11, ALG5, NEW1, RPL1A, SAR1, BMS1, YPL216W, NIP7, TYW1, RPL7B, RSA1, NAB3, GUP2, MRN1, RTC6, RTT10, PPQ1, SPT14, OYE3, SVS1,
TGS1, PRM4, NOP53, POC4, RPL33A, SPP1, RPL5, TAF14, TBF1, NAN1, YPL108W, SSE1, SYH1, ELP4, MGR2, SEC62, NOG1, GLR1, RPS6A, ELP3, SEN54, RPS9A, YPL080C, RPL21B, GPI2,
YPL068C, HTC1, TIM50, ALD6, LCL1, LGE1, ARL3, NOP4, MRX11, EGD1, SVL3, TRM44, ERG10, ULP1, VTC3, SWI1, HST2, MRPS16, RRP12, RQC2, CIT3, PDH1, HAL1, RPA135, MRX21,
TIF6, RLF2, YPR027C, YOP1, ARP7, TIP41, TIF5, RPL43A, THP3, MAK3, NHP6A, YPR053C, ARO7, FCY1, YPR063C, ISA2, SPE3, MED1, YPR078C, TEF1, SRP54, RDS3, SNT309, RPL11A, RPC40,
MRD1, PIS1, ALE2, MRI1, CLB2, CLB5, SCD6, RPS23B, SPN1, TOM5, RRP9, RRP15, NOC4, SUE1, MAY24, PIN3, KRE6, TIF3, JIP5, BSP1, DPB2, SEC23, SMX3, DPM1, RPO26,
RPC82, SNR161, ECM1, PEX22, ACS1, PTA1, ERV46, CLN3, RBG1, FUN12, MAK16, PMT2, FUN26, ATS1, FUN30, SYN8, DEP1, CYS3, SWC3, ERP2, EFB1, NUP60, ERP1, PHO11, MIX23,
RPL32, MRP21, AVT5, RPL23A, ALG3, YBL081W, RPS8A, KTI11, YBL071C, PRS4, SKT5, CMC2, IAI11, TOD6, SAS3, FUI1, ERD2, URA7, YBL036C, POL12, HEK2, SHE1, PET9, YBL028C, RPL19B,
NCL1, RFT1, FUS3, SCT1, ALK2, UTP20, HTB2, RER2, GPI18, FLR1, MNN2, KAP104, FUR4, OLA1, CDS1, RKM3, RPL4A, HMT1, CST26, RPS11B, ORC2, TRM7, TIP1, TAT1, ALG14,
PFF1, ECM33, RPG1, TEC1, MIS1, RPL19A, SRS2, GWT1, TAX4, SCP160, UTP18, COA3, LAS21, YHC3, TIM54, IRC8, MTR4, SDH9, YJL043W, TAD2, KAR2, HCA4, BET4, YBR219C, YCL012C,
YCR024C-B, YDR246W-A, YER175W-A, YER188C-A, MIN10, YGL188C-A, SOE1, YGR035W-A, YGR109W-A, LSO2, YHR007C-A, YHR175W-A, NBL1, YIL082W-A, YIR018C-A, DPI8, LSO1, LLP1, YKL096C-B, YKL068W-A, YLL066W-B, YLR264C-A, YLR285C-A, YLR342W-A, YML100W-A,
YMR230W-A, VMA9, YOL155W-A, YOL097W-A, YOR293C-A, YOR394C-A, YRF1-8, MNC1, SNR24, SNR3, SNR33, SNR39, SNR4, SNR41, SNR43, SNR44, SNR46, SNR5, SNR54, SNR57, SNR68, SNR70, SNR73, SNR9, SUS1,
YNCH0010C, YNCD0020W, YNCD0003W, YNCP0017C, YNCK0014W, NAG1, ADF1, YDR524W-C, RUF21, YGL194C-A, YPR170W-B, YMR008C-A, YJR107C-A

RNA-seq analysis - TF GOF vs WT (indirect evidence; PMID 40745325). Strain CB. Condition: SC medium (0.67% yeast nitrogen base without amino acids, 2% glucose, appropriate amino acid dropout mix to maintain plasmid selection) at 30°C, 250 rpm, aerobic fermentation, starting from an initial OD600 of 0.1 and grown for 96 h in flask before harvest. Genes positively regulated (2351):
NHP6B, YBR090C, TIM12, PHO3, VPS15, YMC2, CMD1, ALG1, LYS2, GRS1, TFC1, SHE3, CCZ1, BMT2, SUP45, SPP381, RIB7, RPB5, SLI15, IFA38, YSY6, ARL1, TYR1, NPL4, SEC66,
SMY2, UMP1, SWD3, RPS6B, SMP1, YBR184W, NTC20, RPS9B, RPL21A, RIM2, MED8, AIM4, MSI1, PGI1, TAF5, DER1, MCM7, MET8, HPC2, MCX1, SLX1, ROT2, SWC5, PBP2, DAD3,
ARC40, ABD1, AAG1, GPX2, ISW1, RRT2, ENP1, ARO4, DUT1, SRB6, TRS20, MTC4, RCF3, RIB5, POP4, SHG1, YBR259W, RGD1, TAE1, MIC12, REI1, SLM6, SDH8, UBX7, RIF1,
DUG2, MRPL27, YBR284W, APM3, SNF5, BSD2, SUL1, PCA1, MRC1, KRR1, KAR4, SPB1, POF1, EMC1, MGR1, PDI1, GID7, STE50, RRP7, BIK1, RNQ1, HBN1, KCC4, YCL021W-A, LEU2,
DCC1, LDB16, CDC10, PGK1, POL4, CTO1, MAK32, PET18, MAK31, HTL1, HSP30, PMP1, RHB1, RIM1, RPS14A, BPH1, ELO2, RRP43, RBK1, TAF2, YCR043C, PER1, ACL1, RSC6, THR4,
CTR86, TAH1, BUD31, RAD18, SED4, RSA4, SSK22, FUB1, PAT1, PTC6, SRB8, AHC2, TRX3, TUP1, CSM1, YCR087C-A, ABP1, FIG2, YCR090C, CDC39, CDC50, SOR2, AAD4, LRG1, PHO13,
YPD1, OST4, SSB1, GCS1, SHS1, CDC13, DTD1, TIM22, RRI1, YDL211C, CWC2, NHP2, GLE1, MRPL11, TRM8, GGC1, RPL35A, UFD2, RBS1, YDL177C, PAR32, NRP1, FAP7, CDC36, CDC9,
ENT1, CMR1, CLB3, MSH5, SAS10, RPC53, NOP14, RPN5, LDB17, COP1, YDL144C, CCT4, BPL1, RPO21, SCM3, RPL35B, RPL41B, SRF1, CDC53, RPP1B, PCL2, CDC48, UBP1, EXP1, HEM25,
CYK3, NUP84, IWR1, TRM3, RRP42, KIN28, MSS2, QRI1, POL3, DUN1, GET3, BUG1, SNU23, RPN6, PMT5, SRP14, RPS16B, RPL13A, RPP1A, VAM6, RXT3, RPL31A, BRE1, AHK1, YET3,
UBC9, RPS29B, TSR1, RAD59, USO1, MBP1, PSA1, LHP1, MTF2, DBP10, PRP9, ARP2, CDC7, TSC13, NOP1, SLX5, GRX6, YDL009C, RPT2, MCD1, RPL4B, PSF1, FAL1, SES1, RPS11A,
NSI1, KRS1, RPC11, VMS1, TPI1, DET1, DBF4, YOS9, TGL2, UBC5, MAK21, LCB2, RPS13, RRG1, PPH3, SED1, VPS41, RRP8, TVP23, SSS1, RRP1, UBC13, GRX3, SPO71, TRS85,
FOB1, PDS1, APC4, TRM1, KIN1, FIN1, RGP1, HPR1, RUB1, MTQ2, DOP1, TAF12, SWI5, ACL4, NBP2, CWC15, SEC1, TRM82, SEC5, SEC7, ARG82, NGG1, UBC1, SCC2, SAS4,
PLP1, CCT6, SLY1, RVB1, HST4, RKM2, YDR209C, GCD6, TCP1, UPC2, GTB1, HTB1, HTA1, PCF11, PRP42, FMN1, MET32, RKM4, YAP6, SWM1, PEX10, HEL2, CIA1, MSW1, YDR274C,
RNH202, RTT103, SRP101, DPL1, HDA2, BFR2, PRO1, CFT1, GPI11, CPR5, PMT7, SRB7, TFB1, SSF2, MCM21, YFT2, SWA2, DAD4, ASP1, PEP7, UTP4, YCG1, YSP2, GPI8, IRC3,
RQC1, SWR1, MRX8, YDR338C, FCF1, YDR341C, HXT3, PAL1, SBE2, TRP4, SPC110, EAF1, TFC6, ESC2, SEM1, YPR1, XRS2, VPS74, FRQ1, RGA2, ARO10, NKP1, MUS81, UBA2, SPT3,
RPT3, SXM1, NCB2, DIT1, RPB7, TRS120, STE14, RRP17, ERD1, YDR415C, SYF1, RPL12B, SNX41, RPN9, TIF35, CYM1, GPI17, GPI19, THI74, LRS4, DOT1, SSN2, YDR444W, RPS17B, UTP6,
RPS18A, HEH2, RMT2, TLG1, SDC1, RPL27B, TRS31, PRP3, DIG2, VPS52, VPS72, VPS60, RIB3, VPS3, RPL37B, GIN4, SMT3, YDR514C, SLF1, FPR2, URC2, SPS2, SNA2, CAB1, RMD6,
HXT13, SIT1, CIN8, SOM1, HHY1, POL5, RPL12A, MAK10, VMA8, TCA17, FRD1, GDA1, ECM10, YEL023C, GEA2, TIM9, PMP2, NPP2, EDC3, GIM4, WBP1, IRC22, MNN1, NOP16, NUG1,

Systematic name: YEL009C
Product: amino acid starvation-responsive transcription factor GCN4
